Reaction: OA-6129-A,2-oxoglutarate:oxygen oxidoreductase (8-hydroxylating)
KEGG reaction R10735

Equation
OA-6129 A + 2-Oxoglutarate + Oxygen <=> OA-6129 B2 + Succinate + CO2

Compounds
Oxygen (C00007, O2)
CO2 (C00011, CO2)
2-Oxoglutarate (C00026, C5H6O5)
Succinate (C00042, C4H6O4)
OA-6129 B2 (C17374, C20H31N3O8S)
OA-6129 A (C20813, C20H31N3O7S)

Substrate-product pairs
OA-6129 B2 / OA-6129 A (RC01525)

Pathways
Carbapenem biosynthesis (map00332)
Biosynthesis of secondary metabolites (map01110)

Enzymes
(EC 1.14.20.-)

Orthologs
2-oxoglutarate-dependent dioxygenase (thnQ, cmmQ, K18562)

Comment
proposed pathway
not yet characterized sufficiently

References
Li R et al. Identification and characterization of the carbapenem MM 4550 and its gene cluster in Streptomyces argenteolus ATCC 11009. Chembiochem 15:320-31 (2014) PMID:24420617
